Organism: Pseudothermotoga lettingae (strain ATCC BAA-301 / DSM 14385 / NBRC 107922 / TMO) (Thermotoga lettingae)

Sub-pathway: CoA from (R)-pantothenate
Step 4 of 5: Phosphopantetheine adenylyltransferase, gene coaD (Tlet_0458), UniProt A8F4E1, EC 2.7.7.3
  (R)-4'-phosphopantetheine + ATP + H(+) = 3'-dephospho-CoA + diphosphate [RHEA:19801]
  Cofactors: Mg(2+)
  Location: Cytoplasm
  Function: Reversibly transfers an adenylyl group from ATP to 4'-phosphopantetheine, yielding dephospho-CoA (dPCoA) and pyrophosphate.
  Evidence for the pathway: by sequence model

Pathway: coenzyme A biosynthesis (cofactor biosynthesis) in Pseudothermotoga lettingae (strain ATCC BAA-301 / DSM 14385 / NBRC 107922 / TMO) (Thermotoga lettingae).
